EC 1.14.13.248: L-aspartate N-monooxygenase (nitrosuccinate-forming)

Reaction catalysed:
- L-aspartate + 3 NADPH + 3 O2 + 2 H(+) = 2-nitrobutanedioate + 3 NADP(+) + 4 H2O
Comments:
- Requires FAD.
- The enzyme, found in some Actinobacteria, is involved in a pathway that forms nitrite, which is subsequently used to generate a diazo group in some secondary metabolites.
Class: Oxidoreductases (EC 1.-.-.-) > Acting on paired donors, with incorporation or reduction of molecular oxygen. The oxygen incorporated need not be derived from O2 (EC 1.14.-.-) > With NADH or NADPH as one donor, and incorporation of one atom of oxygen (EC 1.14.13.-)
Rhea reactions: L-aspartate + 3 NADPH + 3 O2 + 2 H(+) = 2-nitrobutanedioate + 3 NADP(+) + 4 H2O (RHEA:69008)
Cofactors recorded on its proteins: FAD (3)
Pathways recorded on its proteins:
- Antibiotic biosynthesis (1)
- Mycotoxin biosynthesis (1)

Swiss-Prot proteins (3 in 3 organisms):
- Aspergillus oryzae (strain ATCC 42149 / RIB 40) (Yellow koji mold): npaA (Q2U3H8)
- Streptomyces cremeus: creE (A0A0K2JL70)
- Streptomyces davaonensis (strain DSM 101723 / JCM 4913 / KCC S-0913 / 768): BN159_4422 (K4QXN8)
